MNXR160637: Phenylhydantoinase

Reaction: Phenylhydantoin (MNXM1091991) + H2O (WATER) = Phenylureidoacetic acid (MNXM1091992)
Not balanced or not checked.
Compounds:
- Phenylhydantoin (MNXM1091991; biggM:5phdt)
- H2O (WATER; mnx:WATER), H2O, charge 0, SMILES [H]O[H]
- Phenylureidoacetic acid (MNXM1091992; biggM:5phua)

The same reaction in each source database:
- BiGG PHDA (Phenylhydantoinase): Phenylureidoacetic acid = H2O H2O + Phenylhydantoin
